Anabasine
Homo sapiens, Comparative Toxicogenomics Database, MeSH D000691

Effects on cell and tissue processes:
- Anabasine affects regulation of membrane potential, in Cell Line, Tumor (PMID 23603380)
- conotoxin GI affects the reaction [Anabasine affects regulation of membrane potential], in Cell Line, Tumor (PMID 23603380)
